Regulator: USP1
Type: protein
Organism: Homo sapiens
Identifier: O94782
Protein name: Ubiquitin carboxyl-terminal hydrolase 1

Targets:
USP1 stabilizes DGCR8 by deubiquitination. PMID 34188037
USP1 down-regulates the activity of FANCD2 by deubiquitination; target in Fanconi anemia ID complex. PMID 18082604
USP1 down-regulates the activity of FANCI by deubiquitination; target in Fanconi anemia ID complex. PMID 18985065